Pathway figure: Endothelial Ca2+ signals in vasodilation
Paper: The Emerging Role of Endothelial Ion Channels in the Control of Human Microcirculation. Francesco Moccia, et al. Int J Mol Sci. 2026 Feb;27(3). PMC12898815, F2
Candidate Homo sapiens genes, from OCR of the figure and alias matching: TRPV4, NACA2, TRPC3, TRPC6, LOX, CAV1

Caption: The role of endothelial Ca2+ signals in vasodilation. Extracellular agonists, such as acetylcholine, ATP, histamine, bradykinin, and glutamate, bind to their specific Gq protein-coupled receptors (GqPCRs), thereby stimulating phospholipase Cβ (PLCβ) to cleave phosphatidylinositol 4,5-bisphosphate (PIP2) into diacylglycerol (DAG) and 1,4,5-inositol-trisphosphate (InsP3). DAG directly activates extracellular Ca2+ entry through TRP Canonical 3 and 6 (TRPC3 and TRPC6), while InsP3 elicits Ca2+ release from the endoplasmic reticulum (ER) through InsP3 receptors (InsP3Rs). Additionally, the hydrolysis of PIP2 relieves the PIP2-dependent inhibition of TRPV4, which can also contribute to Ca2+ influx. InsP3-dependent ER Ca2+ mobilization also requires lysosomal Ca2+ release through two pore channels (TPCs), which are gated by nicotinic acid adenine dinucleotide phosphate (NAADP). The mechanisms leading to NAADP synthesis in vascular endothelial cells are poorly understood, but NAADP production is through to be mediated from the precursor NAD(P) by (dual) NADPH oxidases (NOX/DUOX) enzymes, such as NOX5, DUOX1, and DUOX2. The resulting decrease in ER Ca2+ concentration activates the ER Ca2+ sensor, STIM, which in turn binds to and gates the plasma membrane Ca2+-permeable channel Orai, thereby leading to store-operated Ca2+ entry (SOCE). These signaling pathways contribute to elevating the intracellular Ca2+ concentration ([Ca2+]i) in vascular endothelial cells. Endothelial Ca2+ signals recruit different Ca2+-sensitive effectors to promote vasodilation. Cytosolic Ca2+ displaces caveolin 1 (Cav1) from endothelial nitric oxide (NO) synthase (eNOS), thereby removing the tonic inhibition and triggering NO release. Furthermore, Ca2+ activates cytosolic phospholipase A2 (cPLA2) to cleave arachidonic acid (AA) from membrane phospholipids. Subsequently, AA is converted into the following vasorelaxant mediators: (1) prostaglandin (PGI2) by the combined action of cyclooxygenases (COX-1 and COX-2) and PGI2 synthase (PGIS); (2) 12-HETE (12(S)-hydroxyeicosatrienoic acid), 15-HETE, 11,12,15-THETA (11,12,15-trihydroxyeicosatrienoic acid) by various lipoxygenases (LOX; e.g., 5-LOX, 12/15-LOX, 12-LOX, and 15-LOX); and (3) epoxyeicosatrienoic acids (EETs) by CYP epoxigenases 2 C8/9 (CYP). Finally, endothelial Ca2+ signals promote endothelial hyperpolarization by activating the small- and intermediate-conductance Ca2+-activated K+ channels (SKCa/IKCa) channels and the Ca2+-activated Cl− channel TMEM16A. This schematic is based upon the following references: [1,3,6,19,34,35,36,37,38,39,40,41]
